Organism: Homo sapiens
Source: CollecTRI2
Regulator class: other regulator or complex
Content: signed links from curated resources and from text mining of abstracts (ExTRI2); counts in brackets are statements of an increase or a decrease

Activated targets (7):
- GLI1 (GLI family zinc finger 1): Pavlidis2021; PMID 25816987
- MAG (myelin associated glycoprotein): SIGNOR (2 up, 0 down); PMID 27639396
- MAL (mal, T cell differentiation protein (MAL blood group)): SIGNOR (2 up, 0 down); PMID 35082605
- MBP (myelin basic protein): SIGNOR (2 up, 0 down); PMID 35082605
- MMP9 (matrix metallopeptidase 9): GOA; PMID 21671467
- OPALIN (oligodendrocytic myelin paranodal and inner loop protein): SIGNOR (2 up, 0 down); PMID 35082605
- TIMP3 (TIMP metallopeptidase inhibitor 3): SIGNOR (2 up, 0 down); PMID 28709001

Regulator: SMO (smoothened, frizzled class receptor)
